Cps1 (MGI:MGI:891996)
GO-CAM causal activity model. Organism: Mus musculus.

Annotated activities:
- Cps1 has carbamoyl-phosphate synthase (ammonia) activity; occurs in liver [mutant phenotype: PMID 9862865]
- Cps1 acts causally upstream of or within urea cycle (occurs in liver) [curator inference: PMID 9862865]
Other statements:
- Cps1 (located in mitochondrion) [direct assay: PMID 6200105]